Sulfoxides
Homo sapiens, Comparative Toxicogenomics Database, MeSH D013454

Effects on cell and tissue processes:
- Sulfoxides results in increased positive regulation of cell death, in Lymphocytes (PMID 26205398)
